Regulon: SO4468 regulon
Organism: Shewanella sp ANA-3
Source: RegPrecise 3
Regulator type: Transcription factor
Regulation mode: repressor
Size: 2 genes in 2 operons
Method: comparative genomics reconstruction; positions are relative to the first gene's start codon
Regulator family: TetR
Regulator locus tag: Shewana3_0262
Regulog: SO4468 - Shewanellaceae

Regulated operons:
Operon SO4469
  Site: CTAGACGACTGGTCTACTAA at -52 (score 6)
  SO4469 (Shewana3_0261): Alcohol dehydrogenase, iron-containing
Operon SO4468
  Site: CTAGACGACTGGTCTAATAT at -38 (score 5.8)
  SO4468 (Shewana3_0262): Transcriptional regulator, TetR family
